capsaicin synthase
EC 2.3.2.35
Class: Transferases > Acyltransferases > Aminoacyltransferases
Systematic name: (6E)-8-methylnon-6-enoyl-CoA:vanillylamine 8-methylnon-6-enoyltransferase
Also called: CS (gene name) (ambiguous); Pun1 (locus name)

[Reaction]
- (6E)-8-methylnon-6-enoyl-CoA + vanillylamine = CoA + capsaicin

[Reactions in KEGG]
- (6E)-8-Methylnon-6-enoyl-CoA + Vanillylamine <=> Capsaicin + CoA (R12626)

[Substrates]
- (6E)-8-methylnon-6-enoyl-CoA; vanillylamine

[Products]
- CoA; capsaicin

[Pathways]
- Biosynthesis of various alkaloids (map00996)
- Metabolic pathways (map01100)
- Biosynthesis of secondary metabolites (map01110)

[Comment]
- The enzyme, found only in plants that belong to the Capsicum genus, catalyses the last step in the biosynthesis of capsaicinoids. The enzyme catalyses the acylation of vanillylamine by a branched-chain fatty acid. The exact structure of the fatty acid determines the type of capsaicinoid formed.

[Orthologs]
- capsaicin synthase (CS, K24277)

[History]
- EC 2.3.2.35 created 2020

[References]
- Blum E et al. Molecular mapping of the C locus for presence of pungency in Capsicum. Genome 45:702-5 (2002) PMID:12175073
- Stewart C Jr et al. The Pun1 gene for pungency in pepper encodes a putative acyltransferase. Plant J 42:675-88 (2005) PMID:15918882
- Kim S et al. Genome sequence of the hot pepper provides insights into the evolution of pungency in Capsicum species. Nat Genet 46:270-8 (2014) PMID:24441736
